Evasion and Interactions of the Humoral Innate Immune Response in Pathogen Invasion, Autoimmune Disease, and Cancer
Evasion and Interactions of the Humoral Innate Immune Response in Pathogen Invasion, Autoimmune Disease, and Cancer. Trisha A. Rettig, et al. Clin Immunol. ;160(2):244-254. PMC4581967, F2

There are two coagulation cascades, intrinsic and extrinsic, which converge into the common pathway. These cascades are advanced through proteolytic cleavage of coagulation factors. represents factor prior to cleavage, represents the cleavage product and represents a proteolytic cleavage. HK, High molecular weight kininogen.
